One subsystem of Haecon_GEMv05, a genome-scale metabolic model of Haemonchus contortus: 35 reactions and 10 genes.

1. MAR03170, EC 1.3.8.7, 1.3.8.8, 1.3.8.9, 1.3.99.-
   FAD + heneicosanoyl-CoA -> (2E)-heneicosenoyl-CoA + FADH2  (mitochondria)
   Genes: V3C99_001197 or V3C99_013637

2. MAR03171, EC 4.2.1.17
   (2E)-heneicosenoyl-CoA + H2O -> 3-hydroxyheneicosanoyl-CoA  (mitochondria)
   Genes: V3C99_005832

3. MAR03172, EC 1.1.1.35, 1.1.1.211
   3-hydroxyheneicosanoyl-CoA + NAD+ -> 3-oxoheneicosanoyl-CoA + H+ + NADH  (mitochondria)
   Genes: V3C99_005832 and V3C99_009075 and V3C99_018939

4. MAR03173, EC 2.3.1.16, 1.1.1.211
   3-oxoheneicosanoyl-CoA + CoA -> acetyl-CoA + nonadecanoyl-CoA  (mitochondria)
   Genes: V3C99_000507 and V3C99_002456 and V3C99_005832

5. MAR03174, EC 1.3.8.7, 1.3.8.8, 1.3.8.9, 1.3.99.-
   FAD + nonadecanoyl-CoA -> (2E)-nonadecenoyl-CoA + FADH2  (mitochondria)
   Genes: V3C99_001197 or V3C99_013637

6. MAR03175, EC 4.2.1.17
   (2E)-nonadecenoyl-CoA + H2O -> 3-hydroxynonadecanoyl-CoA  (mitochondria)
   Genes: V3C99_005832

7. MAR03176, EC 1.1.1.35, 1.1.1.211
   3-hydroxynonadecanoyl-CoA + NAD+ -> 3-oxononadecanoyl-CoA + H+ + NADH  (mitochondria)
   Genes: V3C99_005832 and V3C99_009075 and V3C99_018939

8. MAR03177, EC 2.3.1.16, 1.1.1.211
   3-oxononadecanoyl-CoA + CoA -> acetyl-CoA + heptadecanoyl-CoA  (mitochondria)
   Genes: V3C99_000507 and V3C99_002456 and V3C99_005832

9. MAR03178, EC 1.3.8.7, 1.3.8.8, 1.3.8.9, 1.3.99.-
   FAD + heptadecanoyl-CoA -> (2E)-heptadecenoyl-CoA + FADH2  (mitochondria)
   Genes: V3C99_001197 or V3C99_013637

10. MAR03179, EC 4.2.1.17
   (2E)-heptadecenoyl-CoA + H2O -> 3-hydroxyheptadecanoyl-CoA  (mitochondria)
   Genes: V3C99_005832

11. MAR03180, EC 1.1.1.35, 1.1.1.211
   3-hydroxyheptadecanoyl-CoA + NAD+ -> 3-oxoheptadecanoyl-CoA + H+ + NADH  (mitochondria)
   Genes: V3C99_005832 and V3C99_009075 and V3C99_018939

12. MAR03181, EC 2.3.1.16, 1.1.1.211
   3-oxoheptadecanoyl-CoA + CoA -> acetyl-CoA + pentadecanoyl-CoA  (mitochondria)
   Genes: V3C99_000507 and V3C99_002456 and V3C99_005832

13. MAR03182, EC 1.3.8.7, 1.3.8.8, 1.3.8.9, 1.3.99.-
   FAD + pentadecanoyl-CoA -> (2E)-pentadecenoyl-CoA + FADH2  (mitochondria)
   Genes: V3C99_001197 or V3C99_013637

14. MAR03183, EC 4.2.1.17
   (2E)-pentadecenoyl-CoA + H2O -> 3-hydroxypentadecanoyl-CoA  (mitochondria)
   Genes: V3C99_005832

15. MAR03184, EC 1.1.1.35, 1.1.1.211
   3-hydroxypentadecanoyl-CoA + NAD+ -> 3-oxopentadecanoyl-CoA + H+ + NADH  (mitochondria)
   Genes: V3C99_005832 and V3C99_009075 and V3C99_018939

16. MAR03185, EC 2.3.1.16, 1.1.1.211
   3-oxopentadecanoyl-CoA + CoA -> acetyl-CoA + tridecanoyl-CoA  (mitochondria)
   Genes: V3C99_000507 and V3C99_002456 and V3C99_005832

17. MAR03186, EC 1.3.8.7, 1.3.8.8, 1.3.8.9, 1.3.99.-
   FAD + tridecanoyl-CoA -> (2E)-tridecenoyl-CoA + FADH2  (mitochondria)
   Genes: V3C99_001197 or V3C99_013637

18. MAR03187, EC 4.2.1.17
   (2E)-tridecenoyl-CoA + H2O -> 3-hydroxytridecanoyl-CoA  (mitochondria)
   Genes: V3C99_005832

19. MAR03188, EC 1.1.1.35, 1.1.1.211
   3-hydroxytridecanoyl-CoA + NAD+ -> 3-oxotridecanoyl-CoA + H+ + NADH  (mitochondria)
   Genes: V3C99_005832 and V3C99_009075 and V3C99_018939

20. MAR03189, EC 2.3.1.16, 1.1.1.211
   3-oxotridecanoyl-CoA + CoA -> acetyl-CoA + undecanoyl-CoA  (mitochondria)
   Genes: V3C99_000507 and V3C99_002456 and V3C99_005832

21. MAR03191, EC 4.2.1.17
   (2E)-undecenoyl-CoA + H2O -> 3-hydroxyundecanoyl-CoA  (mitochondria)
   Genes: V3C99_004001 or V3C99_005832

22. MAR03192, EC 1.1.1.35, 1.1.1.211
   3-hydroxyundecanoyl-CoA + NAD+ -> 3-oxoundecanoyl-CoA + H+ + NADH  (mitochondria)
   Genes: V3C99_005832 and V3C99_009075 and V3C99_018939

23. MAR03193, EC 2.3.1.16, 1.1.1.211
   3-oxoundecanoyl-CoA + CoA -> acetyl-CoA + nonanoyl-CoA  (mitochondria)
   Genes: V3C99_000507 and V3C99_002456 and V3C99_005832

24. MAR03195, EC 4.2.1.17
   (2E)-nonenoyl-CoA + H2O -> 3-hydroxynonanoyl-CoA  (mitochondria)
   Genes: V3C99_004001 or V3C99_005832

25. MAR03196, EC 1.1.1.35, 1.1.1.211
   3-hydroxynonanoyl-CoA + NAD+ -> 3-oxononanoyl-CoA + H+ + NADH  (mitochondria)
   Genes: V3C99_005832 and V3C99_009075 and V3C99_018939

26. MAR03197, EC 2.3.1.16, 1.1.1.211
   3-oxononanoyl-CoA + CoA -> acetyl-CoA + heptanoyl-CoA  (mitochondria)
   Genes: V3C99_000507 and V3C99_002456 and V3C99_005832

27. MAR03199, EC 4.2.1.17
   (2E)-heptenoyl-CoA + H2O -> 3-hydroxyheptanoyl-CoA  (mitochondria)
   Genes: V3C99_004001 or V3C99_005832

28. MAR03200, EC 1.1.1.35, 1.1.1.211
   3-hydroxyheptanoyl-CoA + NAD+ -> 3-oxoheptanoyl-CoA + H+ + NADH  (mitochondria)
   Genes: V3C99_005832 and V3C99_009075 and V3C99_018939

29. MAR03201, EC 2.3.1.16, 1.1.1.211
   3-oxoheptanoyl-CoA + CoA -> acetyl-CoA + pentanoyl-CoA  (mitochondria)
   Genes: V3C99_000507 and V3C99_002456 and V3C99_005832

30. MAR03202, EC 1.3.8.5
   FAD + pentanoyl-CoA -> (2E)-pentenoyl-CoA + FADH2  (mitochondria)
   Genes: V3C99_014903 or V3C99_014905

31. MAR03203, EC 4.2.1.17
   (2E)-pentenoyl-CoA + H2O -> 3-hydroxypentanoyl-CoA  (mitochondria)
   Genes: V3C99_004001

32. MAR03204, EC 1.1.1.35, 1.1.1.211
   3-hydroxypentanoyl-CoA + NAD+ -> 3-oxopentanoyl-CoA + H+ + NADH  (mitochondria)
   Genes: V3C99_005832 and V3C99_009075 and V3C99_018939

33. acetyl-CoA:propanoyl-CoA 2-C-acetyltransferase, EC 2.3.1.16, 1.1.1.211
   3-oxopentanoyl-CoA + CoA -> acetyl-CoA + propanoyl-CoA  (mitochondria)
   Genes: V3C99_000507 and V3C99_002456 and V3C99_005832

34. MAR03396
   (10Z)-heptadecenoyl-CoA + 7 CoA + 6 FAD + 7 H2O + 7 NAD+ -> 7 acetyl-CoA + 6 FADH2 + 7 H+ + 7 NADH + propanoyl-CoA  (mitochondria)

35. MAR03397
   9-heptadecenoyl-CoA + 7 CoA + 6 FAD + 7 H2O + 7 NAD+ -> 7 acetyl-CoA + 6 FADH2 + 7 H+ + 7 NADH + propanoyl-CoA  (mitochondria)

Subsystem: Beta oxidation of odd-chain fatty acids (mitochondrial)